IGKV3D-20 (Homo sapiens): relations recorded in Comparative Toxicogenomics Database

IGKV3D-20 is affected by Zinc deficiency [PMID 22171008].